Automatic matches of the figure's words to Homo sapiens gene names (unchecked): CCR3, COPD, APP, MAPDA, MAK

Caption: MetaCore enrichment pathway analysis of L-antigen 1 (LAGE1) co-expressed genes list in a breast cancer database. (A) In order to investigate potential gene networks and indicate pathways affected by the chosen genes, we exported LAGE1 co-expressed genes from TCGA and METABRIC breast cancer datasets to the MetaCore pathway analytical tool. (B) The “biology processes” analysis from MetaCore revealed that the “role of tumor-infiltrating B cells in the anti-tumor immunity-related pathway” was correlated with breast cancer development.
Paper: Analysis of LAGEs Family Gene Signature and Prognostic Relevance in Breast Cancer. Hoang Dang Khoa Ta, et al. Diagnostics (Basel). 2021 Apr;11(4):726. PMC8074247, F4
Pathway figure: Analysis of LAGEs Family Gene Signature and Prognostic Relevance in Breast Cancer
